Protein lipoylation via endogenous pathway in Saccharomyces cerevisiae (strain YJM789) (Baker's yeast)

Class: Protein modification

Sub-pathway: protein N(6)-(lipoyl)lysine from octanoyl-[acyl-carrier-protein]
Step 2 of 2: Lipoyl synthase, mitochondrial, gene LIP5, UniProt A6ZP42, EC 2.8.1.8
  [[Fe-S] cluster scaffold protein carrying a second [4Fe-4S](2+) cluster] + N(6)-octanoyl-L-lysyl-[protein] + 2 oxidized [2Fe-2S]-[ferredoxin] + 2 S-adenosyl-L-methionine + 4 H(+) = [[Fe-S] cluster scaffold protein] + N(6)-[(R)-dihydrolipoyl]-L-lysyl-[protein] + 4 Fe(3+) + 2 hydrogen sulfide + 2 5'-deoxyadenosine + 2 L-methionine + 2 reduced [2Fe-2S]-[ferredoxin] [RHEA:16585]
  Cofactors: [4Fe-4S] cluster
  Location: Mitochondrion
  Evidence for the pathway: by sequence model
